Relations of Homo sapiens PGM5-AS1 in Comparative Toxicogenomics Database, through Pathway Commons

PGM5-AS1 is affected by aflatoxin B1 [PMID 27153756]; butanal [PMID 26079696]; crocidolite asbestos [PMID 29523930]; methylmercury chloride [PMID 28001369]; propanal [PMID 26079696]; propofol [PMID 35238236]; silicon dioxide [PMID 25895662]; sunitinib [PMID 31533062]; triclosan [PMID 30510588]; valproic acid [PMID 29154799].